MNXR170832: reaction in the MetaNetX namespace

Reaction: N(beta)-acetylstreptothricin D (MNXM107199) + H(+) (MNXM1) + CoA (MNXM727276) = acetyl-CoA (MNXM1104266) + streptothricin D (MNXM739146)
Mass and charge balanced.

The same reaction in each source database:
- Rhea 57004: streptothricin D + acetyl-CoA = N(beta)-acetylstreptothricin D + CoA + H(+)
